Organism: Arabidopsis thaliana
Assembly: Heterotetramer

Components:
myo-inositol hexakisphosphate (CHEBI:17401), 1 copy
zinc(2+) (CHEBI:29105), 3 copies
ASK19 (SKP1-like protein 19, UniProt O81058), 1 copy
TIR1 (Protein TRANSPORT INHIBITOR RESPONSE 1, UniProt Q570C0), 1 copy
CUL1 (Cullin-1, UniProt Q94AH6), 1 copy
RBX1B (RING-box protein 1b, UniProt Q9M2B0), 1 copy

Ligands: indole-3-acetic acid (IAA) (CHEBI:16411)
EC: 2.3.2.27
Evidence: biological system reconstruction evidence based on inference from background scientific knowledge used in manual assertion (ECO:0005547)
References: PMID 21554755, PMID 17410169

Complex: SCF(TIR1) ubiquitin ligase complex, variant CUL1-RBX1B-ASK19
Complex Portal accession: CPX-1553
Also called: CRL1 complex; Cullin-RING Ligase 1 complex; Cullin-RING ubiquitin Ligase 1 complex; Cullin-Really Interesting New Gene E3 Ligase 1; Cullin-RING E3 ubiquitin ligase 1; SCF-TIR1 ubiquitin-ligase complex

SCF-TIR1 is a member of the SCF (Skp1-Cullin-F-box) E3 ubiquitin ligase family, which catalyse the last step of ubiquitination cascade, promoting transfer of ubiquitin from an E2 enzyme to form a covalent bond with a substrate lysine. It perceives auxin signal and degrades Aux/IAA transcription repressors.

Properties: CUL1 is elongated and functions as a scaffold in the complex. ASK19 binds to the N-terminal region of CUL1 and acts as an adapter recruiting the F-box protein TIR1 which binds to indole-3-acetic acid (IAA) and the substrate, Aux/IAA transcription repressors. RBX1B binds to the C-terminal cullin-homology domain of CUL1 and recruits E2 enzyme. The leucine-rich repeat domain of TIR1 contains an inositol hexakisphosphate co-factor and recognizes auxin and the Aux/IAA polypeptide substrate through a single surface pocket. Anchored to the base of the TIR1 pocket, auxin binds to a partially promiscuous site. Docked on top of auxin, the Aux/IAA substrate peptide occupies the rest of the TIR1 pocket and completely encloses the hormone-binding site. By filling in a hydrophobic cavity at the protein interface, auxin enhances the TIR1-substrate interactions by acting as a molecular glue.

Gene Ontology: response to auxin (GO:0009733); SCF ubiquitin ligase complex (GO:0019005); auxin-activated signaling pathway (GO:0009734)